Organism: Homo sapiens

Components:
- the complex Clathrin, endocytosis-mediating complex, CLTB variant (CPX-26710)
- CKAP5 (Cytoskeleton-associated protein 5, UniProt Q14008)
- TACC3 (Transforming acidic coiled-coil-containing protein 3, UniProt Q9Y6A5)

All protein subunits: CKAP5, CLTB, CLTC, TACC3
Evidence: biological system reconstruction evidence based on inference from background scientific knowledge used in manual assertion (ECO:0005547)
References: PMID 23532825, PMID 28745816, PMID 23918938, PMID 22294613, PMID 21297582, PMID 29582386

Complex: CLTB-CLTC-CKAP5-TACC3, mitotic spindle organizing complex
Complex Portal accession: CPX-26711
Also called: CLTB-CLH17-KIAA0097-ERIC1 complex; Microtubule-stabilizing regulatory complex; CLTB-CLTCL2-CKAP5-TACC3 complex; Mitotic spindle organizing complex

Complex stabilizes the mitotic spindle by crosslinking adjacent microtubules within kinetochore fibres, enhancing their mechanical integrity and suppressing microtubule-catastrophe events. This stabilization is essential for maintaining spindle architecture and strengthening kinetochore-microtubule attachments, thereby ensuring accurate chromosome segregation during mitosis.

Properties: Primarily TACC3 but also CKAP5 recruits clathrin to the microtubules, and TACC3 together with CKAP5 anchors the complex to the mitotic spindle. The complex forms inter-microtubule bridges that stabilize kinetochore fibres by physically cross-linking clathrin to TACC3-CKAP5 subcomplexes on adjacent microtubules and thereby reducing microtubule-catastrophe rates by potentially increasing their residence time and promoting their accumulation on Kinetochore fibres.

Gene Ontology: mitotic spindle microtubule (GO:1990498); mitotic spindle organization (GO:0007052); kinetochore microtubule (GO:0005828); chromosome segregation (GO:0007059); mitotic cell cycle (GO:0000278)